MNXR107247: palmitoyl-CoA:glycoprotein N-palmitoyltransferase

Reaction: hexadecanoyl-CoA + a glycoprotein = CoA + N-Palmitoylglycoprotein
Not balanced or not checked.
EC numbers: 2.3.1.96 (Deleted entry)

The same reaction in each source database:
- KEGG R01952 (palmitoyl-CoA:glycoprotein N-palmitoyltransferase): Palmitoyl-CoA + Glycoprotein <=> CoA + N-Palmitoylglycoprotein
- ModelSEED rxn01432 (Palmitoyl-CoA:glycoprotein N-palmitoyltransferase; R01952): Palmitoyl-CoA + Glycoprotein = CoA + N-Palmitoylglycoprotein
